# ACTN1
Organism: Homo sapiens

Complexes listed under this subunit:
- ACTN1, VCL [KEGG-MEDICUS]
- ACTN1, VCL, TLN1 [KEGG-MEDICUS]
- ACTN1, VCL, TLN2 [KEGG-MEDICUS]
- ACTN1-PARVB complex: ACTN1, PARVB [CORUM, Compleat; PMID 15159419]